Caption: The circuit disruption underlying the hypodopaminergic state is reversed by ketamine. (A) ilPFC hyperactivity increases BLA activity. BLA excitatory drive induces RE hyperexcitability which also may be a resultant of ilPFC inputs through TRN. RE projections disrupt the vHIP activity and its connectivity with NAc. Impairment of vHIP activity decreases the GABAergic tone from NAc to VP. VP excitability is resulting from a decreased NAc inhibitory drive and increased BLA excitatory drive. The increased inhibitory output of VP inhibits VTA and leads to a hypodopaminergic state. (B) Ketamine normalizes the hypodopaminergic state by downregulating the BLA activity in response to ilPFC activity restoration. The inputs coming from BLA and ilPFC are proposed to regulate the RE activity normalization. RE may represent one important neurobiological pathway underlying the reestablishment of the vHIP and NAc connectivity. Stabilization of NAc and BLA activity decreases the activity of VP inhibitory inputs to the VTA which ultimately restores dopaminergic activity. ilPFC, the infralimbic portion of the medial prefrontal cortex; BLA, basolateral amygdala; TRN, thalamic reticular nucleus; RE, reuniens thalamic nucleus; vHIP, ventral hippocampus; NAc, nucleus accumbens; VP, ventral pallidum; VTA, ventral tegmental area. Dotted lines, decreased pathway drive.
Paper: Using animal models for the studies of schizophrenia and depression: The value of translational models for treatment and prevention. Daniela L. Uliana, et al. Front Behav Neurosci. 2022;16:935320. PMC9449416, F1
Pathway figure: Using animal models for the studies of schizophrenia and depression: The value of translational models for treatment and prevention
